Ortholog: dextranase
KEGG ortholog K05988
Symbol: dexA
EC: 3.2.1.11

[Reactions catalysed]
* Dextran <=> Isomaltose (R11309)

[Pathways]
* Starch and sucrose metabolism (map00500)
* Metabolic pathways (map01100)

[Functional classification]
* Enzymes > 3. Hydrolases > 3.2  Glycosylases > 3.2.1  Glycosidases, i.e. enzymes that hydrolyse O- and S-glycosyl compounds > 3.2.1.11  dextranase

[Cross-references]
* GO: 0033904
* CAZy: GH66
